Reaction: NAD+ + 2 H2O + 3,4-Dihydro-2H-Pyrrole-2-carboxylate <-> NADH + H+ + L-Glutamate (SABIO-RK)
Pathways: Alanine, aspartate and glutamate metabolism; Arginine and proline metabolism; Metabolic pathways
KEGG Reaction: R00707
MetaNetX Reaction: MNXR102301
Rhea Reaction: 16420
MetaCyc Reaction: PYRROLINECARBDEHYDROG-RXN

Homo sapiens: L-glutamate gamma-semialdehyde dehydrogenase (EC 1.2.1.88).
  - 3,4-Dihydro-2H-Pyrrole-2-carboxylate + H2O + NAD+ => NADH + H+ + L-Glutamate; rate law Theorell-Chance Bi Bi; recombinant; pH 7, 20 °C; concentration(NAD+) 1e-06 to 0.0015 M, kcat/Km(NAD+) 9.87e+04 M^-1 s^-1, concentration(3,4-Dihydro-2H-Pyrrole-2-carboxylate) 1e-05 to 0.0005 M, kcat 10 s^-1, Ki(3,4-Dihydro-2H-Pyrrole-2-carboxylate) 0.000112 M, kcat/Km(3,4-Dihydro-2H-Pyrrole-2-carboxylate) 3.16e+05 M^-1 s^-1, Km(NAD+) 0.0001 M, concentration(unknown compound) 1.6e-07 M, Km(3,4-Dihydro-2H-Pyrrole-2-carboxylate) 3.2e-05 M